Sodium Benzoate
Opsanus tau, Comparative Toxicogenomics Database, MeSH D020160

Effects on cell and tissue processes:
- Sodium Benzoate inhibits the reaction [Tetradecanoylphorbol Acetate results in increased reactive oxygen species biosynthetic process], in Macrophages (PMID 1723051)
- Sodium Benzoate inhibits the reaction [tributyltin results in increased reactive oxygen species biosynthetic process], in Macrophages (PMID 1723051)
